Subunit: DCP1A
Organism: Homo sapiens

Complexes listed under this subunit:
DCP1A x3 [PDB; PDB:2wx3]
DCP1A x2, PNRC2 x2 [PDB; PDB:4b6h]
HT_DM_Cluster398: DALRD3, DCP1B, DCP1A [Compleat; PMID 22036573]
Decapping Enzyme Complex: DCP2, DCP1B, DCP1A [Compleat; PMID 10508173]
DCP1A-DCP2 Decapping complex: DCP2, DCP1A [CORUM, Compleat; PMID 12417715]
HT_SC_Cluster108: TTLL1, TTLL4, TTLL9, TTLL7, DCP2, DCP1B, TTLL11, EDC3, TTLL2, DCP1A [Compleat]